1,4-dihydroxy-2-naphthoate biosynthesis in Vibrio vulnificus (strain YJ016)

Class: Quinol/quinone metabolism

Sub-pathway: 1,4-dihydroxy-2-naphthoate from chorismate
Step 2 of 7: 2-succinyl-5-enolpyruvyl-6-hydroxy-3-cyclohexene-1-carboxylate synthase, gene menD (VV1116), UniProt Q7MMF6, EC 2.2.1.9
  isochorismate + 2-oxoglutarate + H(+) = 5-enolpyruvoyl-6-hydroxy-2-succinyl-cyclohex-3-ene-1-carboxylate + CO2 [RHEA:25593]
  Cofactors: Mg(2+), Mn(2+), thiamine diphosphate
  Function: Catalyzes the thiamine diphosphate-dependent decarboxylation of 2-oxoglutarate and the subsequent addition of the resulting succinic semialdehyde-thiamine pyrophosphate anion to isochorismate to yield 2-succinyl-5-enolpyruvyl-6-hydroxy-3-cyclohexene-1-carboxylate (SEPHCHC).
  Evidence for the pathway: by sequence model
